CWF19L2: pathway-derived functional interactions
Reactome functional interaction network. Organism: Homo sapiens.

- CWF19L2 is acted on by [catalysis, same complex, shared input] AQR, BCAS2, BUD31, CDC40, CDC5L, CHERP, CRNKL1, CTNNBL1, CWC15, DDX46, DHX15, EFTUD2, HSPA8, ISY1, PHF5A, PLRG1, PPIE, PPIL1, PQBP1, PRCC, PRPF19, PRPF8, PUF60, RBM17, RBM22, SMNDC1, SNRNP200, SNRNP40, SNRPA1, SNRPB, SNRPB2, SNRPD1, SNRPD2, SNRPD3, SNRPE, SNRPF, SNRPG, SNRPN, SNW1, SYF2, U2SURP, WBP11, XAB2, ZNF830.
- CWF19L2 is acted on by [catalysis, shared input] ACIN1, ALYREF, C9ORF78, CACTIN, CASC3, CCDC12, CWC22, DDX41, DDX5, DHX8, EIF4A3, FAM32A, FAM50A, FUS, GTF2F1, GTF2F2, HNRNPA1, HNRNPA2B1, HNRNPA3, HNRNPC, HNRNPD, HNRNPF, HNRNPH1, HNRNPH2, HNRNPK, HNRNPL, HNRNPM, HNRNPR, HNRNPU, LENG1, MAGOH, MAGOHB, NCBP1, NCBP2, NKAP, PCBP1, PCBP2, PNN, POLR2A, POLR2B, POLR2C, POLR2D, POLR2E, POLR2F, POLR2G, POLR2H, POLR2I, POLR2J, POLR2K, POLR2L, PPIG, PPIL3, PPWD1, PRKRIP1, PTBP1, RBM10, RBM8A, RBMX, RNPS1, SAP18, SDE2, SLU7, SRRM1, SRRM2, SRRT, SRSF1, SRSF10, SRSF11, SRSF12, SRSF2, SRSF3, SRSF4, SRSF5, SRSF6, SRSF7, SRSF8, SRSF9, STEEP1, TRA2B, UPF3B, YBX1.
- CWF19L2 is functionally linked, without direction, to [same complex, shared input] GCFC2, TFIP11.